# KIF5C-ZFYVE27 complex

Organism: Homo sapiens
Source: CORUM
Cell line: HEK293T cells; HeLa cells
Purification: coimmunoprecipitation
Reference: PMID 21976701

Protrudin is a membrane protein that regulates polarized vesicular trafficking in neurons (PMID:24668814). It serves as an adaptor molecule that connects KIF5 and its cargoes in vesicular transport during process formation. Protrudin facilitated the interaction of KIF5 with Rab11, VAP-A and -B, Surf4, and RTN3, suggesting that protrudin serves as an adaptor protein and that the protrudin-KIF5 complex contributes to the transport of these proteins in neurons.

Subunits (2):
- ZFYVE27 (zinc finger FYVE-type containing 27): Protrudin
- KIF5C (kinesin family member 5C): Kinesin heavy chain isoform 5C

Synonyms: KIF5C-SPG33 complex; Protrudin-NKHC2 complex
Functions: endoplasmic reticulum; vesicle-mediated transport; endoplasmic reticulum tubular network formation; endoplasmic reticulum tubular network maintenance
Disease: The protrudin gene (ZFYVE27) is mutated in a subset of individuals with hereditary spastic paraplegia (HSP), and protrudin is therefore also referred to as spastic paraplegia 33 (SPG33). It is suggested that protrudin contributes to the regulation of ER morphology and function, and that its deregulation by mutation is a causative defect in HSP (PMID:24668814).
